MNXR135415: 4-Hydroxybenzoyl-CoA:(acceptor) oxidoreductase

Reaction: AH2 (MNXM1102421) + benzoyl-CoA (MNXM1363941) + H2O (WATER) = 4-hydroxybenzoyl-CoA (MNXM1104715) + A (MNXM35)
Not balanced or not checked.
EC numbers: 1.3.99.20 (Transferred entry: 1.1.7.1)

The same reaction in each source database:
- ModelSEED rxn06896 (4-Hydroxybenzoyl-CoA:(acceptor) oxidoreductase): 4-Hydroxybenzoyl-CoA + A = H2O + Benzoyl-CoA + AH2
